CPT1B (Homo sapiens): relations recorded in KEGG
The pairs below are inferred automatically from reactions and complexes. Any citations are for those, not for the pair itself.

CPT1B catalyses a step that follows the step catalysed by AANAT [PMID 44, 3955080, 7551818, 7977144, 8214594, 8491807 and 32 more]; ACAA1 [PMID 9344464]; ACOT12 [PMID 44, 3955080, 6109001, 7551818, 7977144, 8214594 and 32 more]; ACOT2 [PMID 9344464, 16940157]; ACOT4 [PMID 9344464, 16940157]; ACSM5; ACSS2 [PMID 10843999, 12623130, 20056909]; AKR1B10; ALAS1 [PMID 2095458, 9344464]; ALAS2 [PMID 2095458, 9344464]; ALDH6A1; ASAH1; AWAT2 [PMID 9344464]; BAAT [PMID 44, 1988962, 3955080, 7551818, 7977144, 8214594 and 43 more]; CERS1 [PMID 9344464, 9872981]; CES5A; CHAT [PMID 44, 3955080, 7551818, 7977144, 8214594, 8491807 and 30 more]; COASY [PMID 44, 3955080, 7551818, 7977144, 8214594, 8491807 and 30 more]; DLAT [PMID 2198287, 9344464]; DLD; DLST; ELOVL6 [PMID 6361812, 8132483, 9344464, 11567032, 14598172, 18175080 and 1 more]; GCAT [PMID 9344464]; GNPAT [PMID 44, 3955080, 7551818, 7977144, 8214594, 8491807 and 31 more]; GNPNAT1 [PMID 44, 3955080, 7551818, 7977144, 8214594, 8491807 and 29 more].
CPT1B catalyses a step that follows the step catalysed by GPAT3 [PMID 9344464]; HGSNAT [PMID 9344464]; HIBCH [PMID 44, 3955080, 7551818, 7977144, 8214594, 8491807 and 31 more]; JMJD7-PLA2G4B; LPCAT2 [PMID 9344464]; LPCAT3 [PMID 9344464]; LPCAT4 [PMID 9344464]; LPGAT1 [PMID 6361812, 8132483, 14598172, 18175080, 20591710]; MBOAT1 [PMID 9344464]; MBOAT7 [PMID 6361812, 8132483, 9344464, 14598172, 18175080, 20591710]; NAGS [PMID 7126172, 9344464]; NAT1 [PMID 9344464]; NAT2 [PMID 9344464]; OGDH; OGDHL; PAFAH2; PDHB; PIGW [PMID 44, 3955080, 7551818, 7977144, 8214594, 8491807 and 29 more]; PLA2G10; PLA2G12A; PLA2G12B; PLA2G1B; PLA2G2A; PLA2G2C; PLA2G2D.
CPT1B catalyses a step that follows the step catalysed by PLA2G2E; PLA2G2F; PLA2G3; PLA2G4A; PLA2G4B; PLA2G4E; PLA2G5; PLA2G6; PLB1; PPT1; SAT2 [PMID 44, 3955080, 7551818, 7977144, 8214594, 8491807 and 30 more]; SCP2; SLC27A5 [PMID 16357361, 16868315, 17495600, 17901542]; SOAT1 [PMID 44, 3955080, 7551818, 7977144, 8214594, 8407899 and 33 more]; SPTLC1 [PMID 44, 3955080, 7551818, 7977144, 8214594, 8491807 and 30 more]; SUCLA2; SUCLG1; SUCLG2; TAFAZZIN [PMID 6361812, 8132483, 14598172, 18175080, 20591710].
CPT1B catalyses a step that precedes the step catalysed by AACS [PMID 44, 1988962, 3955080, 7061490, 7551818, 7977144 and 42 more]; AANAT; AASDHPPT [PMID 9344464, 9691089, 11286508, 11356169, 11790793, 12815048 and 3 more]; ACAA1 [PMID 6766863, 9344464, 11330072]; ACOT2; ACSM5 [PMID 9344464]; ACSS2 [PMID 44, 1988962, 3955080, 7551818, 7977144, 8214594 and 39 more]; AKR1B10; ALAS1; ALAS2; ALDH6A1 [PMID 1527093, 9344464, 10947204]; ASAH1; AWAT2 [PMID 9344464]; BAAT [PMID 44, 1988962, 3955080, 7551818, 7977144, 8214594 and 42 more]; CERS1; CES5A; COASY; DLAT; DLD [PMID 2365818, 3718468, 9344464, 9621512]; DLST; ELOVL6 [PMID 44, 3955080, 6361812, 7551818, 7977144, 8132483 and 31 more]; GCAT; GPAT3; HIBCH; JMJD7-PLA2G4B.
CPT1B catalyses a step that precedes the step catalysed by LPCAT2; LPCAT4; NAGS; OGDH; OGDHL; PAFAH2; PDHB; PIGW; PLA2G10; PLA2G12A; PLA2G12B; PLA2G1B; PLA2G2A; PLA2G2C; PLA2G2D; PLA2G2E; PLA2G2F; PLA2G3; PLA2G4A; PLA2G4B; PLA2G4E; PLA2G5; PLA2G6; PLB1; PPT1.
CPT1B catalyses a step that precedes the step catalysed by SAT2; SCP2 [PMID 9344464, 10706581]; SLC27A5 [PMID 44, 1988962, 3955080, 7551818, 7977144, 8214594 and 44 more]; SOAT1 [PMID 9020103, 9344464, 9857049]; SPTLC1; SUCLA2; SUCLG1; SUCLG2.